Reaction catalysed:
- N(6)-carboxybiotinyl-L-lysyl-[protein] + acetyl-CoA = N(6)-biotinyl-L-lysyl-[protein] + malonyl-CoA
Rhea reactions: N(6)-carboxybiotinyl-L-lysyl-[protein] + acetyl-CoA = N(6)-biotinyl-L-lysyl-[protein] + malonyl-CoA (RHEA:54728)
Cofactors recorded on its proteins: Zn(2+) (440)
Pathways recorded on its proteins:
- Lipid metabolism; malonyl-CoA biosynthesis; malonyl-CoA from acetyl-CoA (974)
- Lipid metabolism; mycolic acid biosynthesis (6)
- Lipid metabolism; fatty acid biosynthesis (3)

Swiss-Prot proteins (980 in 666 organisms):
- Acaryochloris marina (strain MBIC 11017): accA (B0CF67), accD (B0C728)
- Acholeplasma laidlawii (strain PG-8A): accD (A9NFE8)
- Acidiphilium cryptum (strain JF-5): accA (A5G0K5)
- Acidithiobacillus ferrooxidans (strain ATCC 23270 / DSM 14882 / CIP 104768 / NCIMB 8455) (Ferrobacillus ferrooxidans (strain ATCC 23270)): accA (B7JA39)
- Acidithiobacillus ferrooxidans (strain ATCC 53993 / BNL-5-31) (Leptospirillum ferrooxidans (ATCC 53993)): accA (B5EQR6)
- Acinetobacter baumannii (strain AB0057): accA (B7I6A3), accD (B7I8K1)
- Acinetobacter baumannii (strain AB307-0294): accA (B7GZY9), accD (B7GWQ6)
- Acinetobacter baumannii (strain ACICU): accA (B2HTI7), accD (B2HYI9)
- Acinetobacter baumannii (strain ATCC 17978 / DSM 105126 / CIP 53.77 / LMG 1025 / NCDC KC755 / 5377): accA (A3M2B3), accD (A3M8N1)
- Acinetobacter baumannii (strain AYE): accA (B0V5P9), accD (B0V530)
- Acinetobacter baumannii (strain SDF): accA (B0VV78), accD (B0VRF9)
- Acinetobacter baylyi (strain ATCC 33305 / BD413 / ADP1): accD (Q6FEE5)
- Actinobacillus pleuropneumoniae serotype 3 (strain JL03): accA (B0BR78), accD (B0BNR1)
- Actinobacillus pleuropneumoniae serotype 5b (strain L20): accA (A3N2D4), accD (A3MZZ7)
- Actinobacillus pleuropneumoniae serotype 7 (strain AP76): accA (B3H2H3), accD (B3H159)
- Actinobacillus succinogenes (strain ATCC 55618 / DSM 22257 / CCUG 43843 / 130Z): accA (A6VNE6), accD (A6VP44)
- Adiantum capillus-veneris (Maidenhair fern): accD (Q85FL3)
- Aeromonas hydrophila subsp. hydrophila (strain ATCC 7966 / DSM 30187 / BCRC 13018 / CCUG 14551 / JCM 1027 / KCTC 2358 / NCIMB 9240 / NCTC 8049): accD (A0KLN6)
- Aeromonas salmonicida (strain A449): accD (A4SNT7)
- Aethionema cordifolium (Lebanon stonecress): accD (A4QJC4)
- Aethionema grandiflorum (Persian stone-cress): accD (A4QJK8)
- Afipia carboxidovorans (strain ATCC 49405 / DSM 1227 / KCTC 32145 / OM5) (Oligotropha carboxidovorans): accA (B6JAC0), accD (B6JCP4)
- Agathobacter rectalis (strain ATCC 33656 / DSM 3377 / JCM 17463 / KCTC 5835 / VPI 0990) (Eubacterium rectale): accD (C4Z8P1)
- Agrobacterium fabrum (strain C58 / ATCC 33970) (Agrobacterium tumefaciens (strain C58)): accA (Q8U9U5), accD (A9CKT0)
- Alcanivorax borkumensis (strain ATCC 700651 / DSM 11573 / NCIMB 13689 / SK2): accA (Q0VQE1), accD (Q0VPJ1)
- Aliarcobacter butzleri (strain RM4018) (Arcobacter butzleri): accA (A8EWE9)
- Aliivibrio fischeri (strain ATCC 700601 / ES114) (Vibrio fischeri): accA (Q5E3F5), accD (Q5E456)
- Aliivibrio fischeri (strain MJ11) (Vibrio fischeri): accA (B5F9W0), accD (B5FFN5)
- Aliivibrio salmonicida (strain LFI1238) (Vibrio salmonicida (strain LFI1238)): accA (B6EJW4)
- Alkalilimnicola ehrlichii (strain ATCC BAA-1101 / DSM 17681 / MLHE-1): accA (Q0A7K0), accD (Q0A9A0)
- Alkaliphilus oremlandii (strain OhILAs) (Clostridium oremlandii (strain OhILAs)): accA (A8MLP2), accD (A8MLP1)
- Alteromonas mediterranea (strain DSM 17117 / CIP 110805 / LMG 28347 / Deep ecotype): accD (B4RUR0)
- Amborella trichopoda: accD (Q70XZ4)
- Amoebophilus asiaticus (strain 5a2): accD (B3EU20)
- Angiopteris lygodiifolia (Turnip fern): accD (P28252)
- Anoxybacillus flavithermus (strain DSM 21510 / WK1): accA (B7GGT0), accD (B7GGS9)
- Anthoceros angustus (Hornwort) (Anthoceros formosae): accD (Q31796)
- Antithamnion sp. (Red alga): accA (P46316)
- Aquifex aeolicus (strain VF5): accA (O67260)
- Arabidopsis thaliana (Mouse-ear cress): CAC3 (Q9LD43), accD (P56765)
- Arabis hirsuta (Hairy rock-cress) (Turritis hirsuta): accD (A4QK27)
- Aromatoleum aromaticum (strain DSM 19018 / LMG 30748 / EbN1) (Azoarcus sp. (strain EbN1)): accA (Q5P2J0)
- Atropa belladonna (Belladonna) (Deadly nightshade): accD (Q8S8W7)
- Azoarcus olearius: accA (A1K3X7)
- Azorhizobium caulinodans (strain ATCC 43989 / DSM 5975 / JCM 20966 / LMG 6465 / NBRC 14845 / NCIMB 13405 / ORS 571): accA (A8IHS4), accD (A8HQ90)
- Azotobacter vinelandii (strain DJ / ATCC BAA-1303): accA (C1DST0)
- Bacillus anthracis: accA (Q81KY9), accD (Q81KY8)
- Bacillus anthracis (strain A0248): accA (C3PAI9), accD (C3PAJ0)
- Bacillus anthracis (strain CDC 684 / NRRL 3495): accA (C3L8X9), accD (C3L8Y0)
- Bacillus cereus (strain 03BB102): accA (C1EUU4), accD (C1EUU5)
- Bacillus cereus (strain AH187): accA (B7HRP0), accD (B7HRP1)
- Bacillus cereus (strain AH820): accA (B7JRX3), accD (B7JRX4)
- Bacillus cereus (strain ATCC 10987 / NRS 248): accD (Q72ZD6)
- Bacillus cereus (strain ATCC 14579 / DSM 31 / CCUG 7414 / JCM 2152 / NBRC 15305 / NCIMB 9373 / NCTC 2599 / NRRL B-3711): accA (Q817F2), accD (Q817F1)
- Bacillus cereus (strain B4264): accA (B7HFB4), accD (B7HFB5)
- Bacillus cereus (strain G9842): accA (B7IJZ9), accD (B7IK00)
- Bacillus cereus (strain Q1): accA (B9J0A0), accD (B9J0A1)
- Bacillus cereus (strain ZK / E33L): accA (Q633J7), accD (Q633J6)
- Bacillus cytotoxicus (strain DSM 22905 / CIP 110041 / 391-98 / NVH 391-98): accA (A7GTP5), accD (A7GTP6)
- Bacillus licheniformis (strain ATCC 14580 / DSM 13 / JCM 2505 / CCUG 7422 / NBRC 12200 / NCIMB 9375 / NCTC 10341 / NRRL NRS-1264 / Gibson 46): accA (Q65G81), accD (Q65G80)
- Bacillus mycoides (strain KBAB4) (Bacillus weihenstephanensis): accD (A9VJR3)
- Bacillus pumilus (strain SAFR-032): accD (A8FG57)
- Bacillus subtilis (strain 168): accA (O34847), accD (C0SP93)
- Bacillus thuringiensis (strain Al Hakam): accA (A0RJJ7), accD (A0RJJ8)
- Bacillus thuringiensis subsp. konkukian (strain 97-27): accA (Q6HCT2), accD (Q6HCT1)
- Bacillus velezensis (strain DSM 23117 / BGSC 10A6 / LMG 26770 / FZB42) (Bacillus amyloliquefaciens subsp. plantarum): accA (A7Z7K7), accD (A7Z7K8)
- Barbarea verna (Land cress) (Erysimum vernum): accD (A4QKB4)
- Bartonella bacilliformis (strain ATCC 35685 / KC583 / Herrer 020/F12,63): accA (A1UQX6), accD (A1UUE5)
- Bartonella grahamii (strain as4aup): accD (C6AB58)
- Bartonella henselae (strain ATCC 49882 / DSM 28221 / CCUG 30454 / Houston 1) (Rochalimaea henselae): accD (Q6G581)
- Bartonella quintana (strain Toulouse) (Rochalimaea quintana): accD (Q6G1D3)
- Bartonella tribocorum (strain DSM 28219 / CCUG 45778 / CIP 105476 / IBS 506): accA (A9IZR9), accD (A9IL94)
- Baumannia cicadellinicola subsp. Homalodisca coagulata: accA (Q1LSU5), accD (Q1LTA5)
- Beijerinckia indica subsp. indica (strain ATCC 9039 / DSM 1715 / NCIMB 8712): accA (B2IKU6), accD (B2IF45)
- Blochmanniella floridana: accA (Q7VRD0), accD (Q7VRV0)
- Blochmanniella pennsylvanica (strain BPEN): accA (Q493B6), accD (Q492H4)
- Bordetella avium (strain 197N): accA (Q2KX40)
- Bordetella bronchiseptica (strain ATCC BAA-588 / NCTC 13252 / RB50) (Alcaligenes bronchisepticus): accA (Q7WLK8)
- Bordetella parapertussis (strain 12822 / ATCC BAA-587 / NCTC 13253): accA (Q7W860)
- Bordetella pertussis (strain Tohama I / ATCC BAA-589 / NCTC 13251): accA (Q7VX94)
- Bradyrhizobium diazoefficiens (strain JCM 10833 / BCRC 13528 / IAM 13628 / NBRC 14792 / USDA 110): accD (Q89WE3)
- Bradyrhizobium sp. (strain BTAi1 / ATCC BAA-1182): accA (A5ETC9), accD (A5E8A2)
- Bradyrhizobium sp. (strain ORS 278): accA (A4YKW6), accD (A4YJI4)
- Brassica napus (Rape): accD (P48937)
- Brevibacillus brevis (strain 47 / JCM 6285 / NBRC 100599): accD (C0Z7W5)
- Brucella abortus (strain 2308): accD (Q2YQW8)
- Brucella abortus (strain S19): accA (B2S8T2), accD (B2S9A2)
- Brucella abortus biovar 1 (strain 9-941): accA (Q57AM5), accD (Q57AF3)
- Brucella anthropi (strain ATCC 49188 / DSM 6882 / CCUG 24695 / JCM 21032 / LMG 3331 / NBRC 15819 / NCTC 12168 / Alc 37) (Ochrobactrum anthropi): accA (A6WXC3), accD (A6WX31)
- Brucella canis (strain ATCC 23365 / NCTC 10854 / RM-666): accA (A9M9B7), accD (A9M9T9)
- Brucella melitensis biotype 1 (strain ATCC 23456 / CCUG 17765 / NCTC 10094 / 16M): accA (Q8YJP3), accD (Q8YE58)
- Brucella melitensis biotype 2 (strain ATCC 23457): accA (C0RFS3), accD (C0RFZ1)
- Brucella ovis (strain ATCC 25840 / 63/290 / NCTC 10512): accA (A5VSZ7), accD (A5VT60)
- Brucella suis (strain ATCC 23445 / NCTC 10510): accA (B0CJD4), accD (B0CJK5)
- Brucella suis biovar 1 (strain 1330): accA (Q8FY57), accD (Q8FXY7)
- Burkholderia ambifaria (strain ATCC BAA-244 / DSM 16087 / CCUG 44356 / LMG 19182 / AMMD) (Burkholderia cepacia (strain AMMD)): accA (Q0BDV6)
- Burkholderia ambifaria (strain MC40-6): accA (B1YSM6)
- Burkholderia cenocepacia (strain ATCC BAA-245 / DSM 16553 / LMG 16656 / NCTC 13227 / J2315 / CF5610) (Burkholderia cepacia (strain J2315)): accA (B4ED71), accD (B4EFK3)
- Burkholderia cenocepacia (strain HI2424): accA (A0K8K0)
- Burkholderia lata (strain ATCC 17760 / DSM 23089 / LMG 22485 / NCIMB 9086 / R18194 / 383): accA (Q39EZ0)
- Burkholderia mallei (strain ATCC 23344): accA (Q62J39)
- Burkholderia mallei (strain NCTC 10229): accA (A2SAY0)
- Burkholderia mallei (strain NCTC 10247): accA (A3ML41)
- Burkholderia mallei (strain SAVP1): accA (A1V5G6)
- Burkholderia multivorans (strain ATCC 17616 / 249): accA (A9AHN8), accD (A9AMA4)
- Burkholderia orbicola (strain AU 1054): accA (Q1BHN9), accD (Q1BM67)
- Burkholderia orbicola (strain MC0-3): accA (B1JUK6)
- Burkholderia pseudomallei (strain 1106a): accA (A3NWX6)
- Burkholderia pseudomallei (strain 1710b): accA (Q3JQT8)
- Burkholderia pseudomallei (strain 668): accA (A3NB48)
- Burkholderia pseudomallei (strain K96243): accA (Q63ST0)
- Burkholderia thailandensis (strain ATCC 700388 / DSM 13276 / CCUG 48851 / CIP 106301 / E264): accA-1 (Q2SX76), accA-2 (Q2T4M6)
- Burkholderia vietnamiensis (strain G4 / LMG 22486) (Burkholderia cepacia (strain R1808)): accA (A4JFC8)
- Buxus microphylla (Littleleaf boxwood) (Japanese boxwood): accD (A6MM45)
- Calycanthus floridus var. glaucus (Eastern sweetshrub) (Calycanthus fertilis var. ferax): accD (Q7YIX5)
- Campylobacter concisus (strain 13826): accA (A7ZF35)
- Campylobacter curvus (strain 525.92): accA (A7GWR2)
- Campylobacter fetus subsp. fetus (strain 82-40): accA (A0RQM4)
- Campylobacter hominis (strain ATCC BAA-381 / DSM 21671 / CCUG 45161 / LMG 19568 / NCTC 13146 / CH001A): accA (A7HZZ3)
- Campylobacter jejuni (strain RM1221): accA (Q5HW21)
- Campylobacter jejuni subsp. doylei (strain ATCC BAA-1458 / RM4099 / 269.97): accA (A7H4T6)
- Campylobacter jejuni subsp. jejuni serotype O:2 (strain ATCC 700819 / NCTC 11168): accA (Q9PI62)
- Campylobacter jejuni subsp. jejuni serotype O:23/36 (strain 81-176): accA (A1VYG1)
- Campylobacter jejuni subsp. jejuni serotype O:6 (strain 81116 / NCTC 11828): accA (A8FKN0)
- Campylobacter lari (strain RM2100 / D67 / ATCC BAA-1060): accA (B9KF15)
- Capsella bursa-pastoris (Shepherd's purse) (Thlaspi bursa-pastoris): accD (A4QKK1)
- Carboxydothermus hydrogenoformans (strain ATCC BAA-161 / DSM 6008 / Z-2901): accA (Q3ACZ7), accD (Q3ACZ8)
- Carica papaya (Papaya): accD (B1A944)
- Caulobacter sp. (strain K31): accA (B0T8G4), accD (B0T695)
- Caulobacter vibrioides (strain ATCC 19089 / CIP 103742 / CB 15) (Caulobacter crescentus): accA (Q9A448), accD (Q9A2L5)
- Caulobacter vibrioides (strain NA1000 / CB15N) (Caulobacter crescentus): accA (B8H2N7), accD (B8H660)
- Cellvibrio japonicus (strain Ueda107) (Pseudomonas fluorescens subsp. cellulosa): accA (B3PBR5), accD (B3PFP1)
- Ceratophyllum demersum (Rigid hornwort) (Coontail): accD (A8SEB2)
- Cereibacter sphaeroides (strain ATCC 17023 / DSM 158 / JCM 6121 / CCUG 31486 / LMG 2827 / NBRC 12203 / NCIMB 8253 / ATH 2.4.1.) (Rhodobacter sphaeroides): accA (Q3J5L4)
- Cereibacter sphaeroides (strain ATCC 17025 / ATH 2.4.3) (Rhodobacter sphaeroides): accA (A4WVF3)
- Cereibacter sphaeroides (strain ATCC 17029 / ATH 2.4.9) (Rhodobacter sphaeroides): accA (A3PGR9)
- Chelativorans sp. (strain BNC1): accA (Q11DU2), accD (Q11KL2)
- Chlamydia abortus (strain DSM 27085 / S26/3) (Chlamydophila abortus): accA (Q5L6A8)
- Chlamydia caviae (strain ATCC VR-813 / DSM 19441 / 03DC25 / GPIC) (Chlamydophila caviae): accA (Q823M8)
- Chlamydia felis (strain Fe/C-56) (Chlamydophila felis): accA (Q253Y8)
- Chlamydia muridarum (strain MoPn / Nigg): accA (Q9PKC9)
- Chlamydia pneumoniae (Chlamydophila pneumoniae): accA (Q9Z8C9)
- Chlamydia trachomatis serovar A (strain ATCC VR-571B / DSM 19440 / HAR-13): accA (Q3KM97)
- Chlamydia trachomatis serovar D (strain ATCC VR-885 / DSM 19411 / UW-3/Cx): accA (O84267)
- Chlamydia trachomatis serovar L2 (strain ATCC VR-902B / DSM 19102 / 434/Bu): accA (B0B7I1)
- Chlamydia trachomatis serovar L2b (strain UCH-1/proctitis): accA (B0BBP6)
- Chloranthus spicatus (Chulantree) (Nigrina spicata): accD (A6MMD1)
- Chlorella vulgaris (Green alga): accD (P56293)
- Chlorobaculum parvum (strain DSM 263 / NCIMB 8327) (Chlorobium vibrioforme subsp. thiosulfatophilum): accA (B3QQR6), accD (B3QL38)
- Chlorobaculum tepidum (strain ATCC 49652 / DSM 12025 / NBRC 103806 / TLS) (Chlorobium tepidum): accA (Q8KG09), accD (Q8KC71)
- Chlorobium chlorochromatii (strain CaD3): accA (Q3ATN9), accD (Q3ATW0)
- Chlorobium limicola (strain DSM 245 / NBRC 103803 / 6330): accA (B3EER8), accD (B3EFW3)
- Chlorobium luteolum (strain DSM 273 / BCRC 81028 / 2530) (Pelodictyon luteolum): accA (Q3B1I3), accD (Q3B5Y0)
- Chlorobium phaeobacteroides (strain BS1): accA (B3EL67)
- Chlorobium phaeobacteroides (strain DSM 266 / SMG 266 / 2430): accA (A1BD29), accD (A1BI17)
- Chlorobium phaeovibrioides (strain DSM 265 / 1930) (Prosthecochloris vibrioformis (strain DSM 265)): accA (A4SGK0), accD (A4SD85)
- Chloroflexus aggregans (strain MD-66 / DSM 9485): accD (B8G381)
- Chloroflexus aurantiacus (strain ATCC 29364 / DSM 637 / Y-400-fl): accD (B9LE80)
- Chloroflexus aurantiacus (strain ATCC 29366 / DSM 635 / J-10-fl): accD (A9WBQ9)
- Christiangramia forsetii (strain DSM 17595 / CGMCC 1.15422 / KT0803) (Gramella forsetii): accA (A0LYY6), accD (A0LYC3)
- Chromobacterium violaceum (strain ATCC 12472 / DSM 30191 / JCM 1249 / CCUG 213 / NBRC 12614 / NCIMB 9131 / NCTC 9757 / MK): accA (Q7NT71)
- Chromohalobacter israelensis (strain ATCC BAA-138 / DSM 3043 / CIP 106854 / NCIMB 13768 / 1H11) (Chromohalobacter salexigens): accA (Q1R017), accD (Q1QY40)
- Cicer arietinum (Chickpea) (Garbanzo): accD (B5LMN4)
- Citrifermentans bemidjiense (strain ATCC BAA-1014 / DSM 16622 / JCM 12645 / Bem) (Geobacter bemidjiensis): accD (B5EAK5)
- Citrobacter koseri (strain ATCC BAA-895 / CDC 4225-83 / SGSC4696): accA (A8ALA3), accD (A8ADR3)
- Citrus sinensis (Sweet orange) (Citrus aurantium var. sinensis): accD (Q09MG9)
- Clostridioides difficile (strain 630) (Peptoclostridium difficile): accD (Q187P6)
- Clostridium acetobutylicum (strain ATCC 824 / DSM 792 / JCM 1419 / IAM 19013 / LMG 5710 / NBRC 13948 / NRRL B-527 / VKM B-1787 / 2291 / W): accA (Q97DB2), accD (Q97DB1)
- Clostridium beijerinckii (strain ATCC 51743 / NCIMB 8052) (Clostridium acetobutylicum): accA (A6LSD1), accD (A6LSD0)
- Clostridium botulinum (strain 657 / Type Ba4): accD (C3KWE8)
- Clostridium botulinum (strain ATCC 19397 / Type A): accD (A7FPN5)
- Clostridium botulinum (strain Alaska E43 / Type E3): accA (B2V3S7), accD (B2V3S6)
- Clostridium botulinum (strain Eklund 17B / Type B): accA (B2THL2), accD (B2THL1)
- Clostridium botulinum (strain Hall / ATCC 3502 / NCTC 13319 / Type A): accD (A5I7W9)
- Clostridium botulinum (strain Kyoto / Type A2): accD (C1FNJ8)
- Clostridium botulinum (strain Langeland / NCTC 10281 / Type F): accD (A7GJJ0)
- Clostridium botulinum (strain Loch Maree / Type A3): accD (B1KU65)
- Clostridium botulinum (strain Okra / Type B1): accD (B1IH48)
- Clostridium kluyveri (strain ATCC 8527 / DSM 555 / NBRC 12016 / NCIMB 10680 / K1): accD (A5N4F0)
- Clostridium kluyveri (strain NBRC 12016): accD (B9DY13)
- Clostridium novyi (strain NT): accD (A0PXC5)
- Clostridium perfringens (strain 13 / Type A): accA (Q8XLG5), accD (Q8XLG6)
- Clostridium perfringens (strain ATCC 13124 / DSM 756 / JCM 1290 / NCIMB 6125 / NCTC 8237 / Type A): accA (Q0TRG2), accD (Q0TRG3)
- Clostridium perfringens (strain SM101 / Type A): accA (Q0STU1), accD (Q0STU2)
- Clostridium tetani (strain Massachusetts / E88): accD (Q899N5)
- Coffea arabica (Arabian coffee): accD (A0A344)
- Colwellia psychrerythraea (strain 34H / ATCC BAA-681) (Vibrio psychroerythus): accA (Q485F2), accD (Q47XK5)
- Coxiella burnetii (strain CbuG_Q212) (Coxiella burnetii (strain Q212)): accA (B6IYZ2)
- Coxiella burnetii (strain CbuK_Q154) (Coxiella burnetii (strain Q154)): accA (B6J4K5)
- Coxiella burnetii (strain Dugway 5J108-111): accA (A9KF93), accD (A9KFZ6)
- Coxiella burnetii (strain RSA 331 / Henzerling II): accA (A9N949), accD (A9ND23)
- Coxiella burnetii (strain RSA 493 / Nine Mile phase I): accA (Q83BJ8), accD (Q83D51)
- Crocosphaera subtropica (strain ATCC 51142 / BH68) (Cyanothece sp. (strain ATCC 51142)): accA (B1WPW6), accD (B1WNK3)
- Cronobacter sakazakii (strain ATCC BAA-894) (Enterobacter sakazakii): accA (A7MEM7), accD (A7MH52)
- Crucihimalaya wallichii (Rock-cress) (Arabidopsis campestris): accD (A4QKU0)
- Cryptomeria japonica (Japanese cedar) (Cupressus japonica): accD (B1VKF0)
- Cucumis sativus (Cucumber): accD (Q2QD80)
- Cupriavidus metallidurans (strain ATCC 43123 / DSM 2839 / NBRC 102507 / CH34) (Ralstonia metallidurans): accA (Q1LPF3)
- Cupriavidus necator (strain ATCC 17699 / DSM 428 / KCTC 22496 / NCIMB 10442 / H16 / Stanier 337) (Ralstonia eutropha): accA (Q0KCA7)
- Cupriavidus pinatubonensis (strain JMP 134 / LMG 1197) (Cupriavidus necator (strain JMP 134)): accA (Q473D1)
- Cupriavidus taiwanensis (strain DSM 17343 / BCRC 17206 / CCUG 44338 / CIP 107171 / LMG 19424 / R1) (Ralstonia taiwanensis (strain LMG 19424)): accA (B3R4D3), accD (B3R112)
- Cuscuta gronovii (Common dodder) (Epithymum gronovii): accD (A7M907)
- Cuscuta reflexa (Southern Asian dodder): accD (P31562)
- Cyanidioschyzon merolae (strain NIES-3377 / 10D) (Unicellular red alga): accA (Q85G50)
- Cyanidium caldarium (Red alga): accA (O19903), accD (Q9TLW3)
- Cyanothece sp. (strain PCC 7425 / ATCC 29141): accA (B8HSZ5)
- Daucus carota (Wild carrot): accD (Q0G9V3)
- Dechloromonas aromatica (strain RCB): accA (Q47HT1), accD (Q47HQ3)
- Deinococcus radiodurans (strain ATCC 13939 / DSM 20539 / JCM 16871 / CCUG 27074 / LMG 4051 / NBRC 15346 / NCIMB 9279 / VKM B-1422 / R1): accA (Q9RV16)
- Desulfitobacterium hafniense (strain DSM 10664 / DCB-2): accA (B8FTK8), accD (B8FTK7)
- Desulfitobacterium hafniense (strain Y51): accA (Q24XY7), accD (Q24XY8)
- Desulforamulus reducens (strain ATCC BAA-1160 / DSM 100696 / MI-1) (Desulfotomaculum reducens): accD (A4J6X2)
- Desulforudis audaxviator (strain MP104C): accD (B1I3G7)
- Dichelobacter nodosus (strain VCS1703A): accA (A5EXQ5)
- Dinoroseobacter shibae (strain DSM 16493 / NCIMB 14021 / DFL 12): accD (A8LKN7)
- Dioscorea elephantipes (Elephant's foot yam) (Testudinaria elephantipes): accD (A6MML6)
- Draba nemorosa (Woodland whitlowgrass): accD (A4QL28)
- Drimys granadensis: accD (Q06GY8)
- Ectopseudomonas mendocina (strain ymp) (Pseudomonas mendocina): accD (A4XVV4)
- Edwardsiella ictaluri (strain 93-146): accA (C5B7S4)
- Endomicrobium trichonymphae: accA (B1GZT6), accD (B1H0E3)
- Enterobacter sp. (strain 638): accA (A4W6T0), accD (A4WCV0)
- Enterococcus faecalis (strain ATCC 700802 / V583): accA (Q830B5), accD (Q830B4)
- Epifagus virginiana (Beechdrops) (Orobanche virginiana): accD (P30064)
- Erwinia tasmaniensis (strain DSM 17950 / CFBP 7177 / CIP 109463 / NCPPB 4357 / Et1/99): accA (B2VHY2), accD (B2VJ00)
- Erythrobacter litoralis (strain HTCC2594): accA (Q2NB51), accD (Q2N9M9)
- Escherichia coli (strain 55989 / EAEC): accA (B7LGP7)
- Escherichia coli (strain ATCC 8739 / DSM 1576 / NBRC 3972 / NCIMB 8545 / WDCM 00012 / Crooks): accA (B1IQF6), accD (B1IXM6)
- Escherichia coli (strain K12 / DH10B): accA (B1XD54), accD (B1X927)
- Escherichia coli (strain K12 / MC4100 / BW2952): accA (C4ZRS7)
- Escherichia coli (strain K12): accA (P0ABD5), accD (P0A9Q5)
- Escherichia coli (strain SE11): accA (B6HZF9)
- Escherichia coli (strain SMS-3-5 / SECEC): accA (B1LGY7), accD (B1LLS1)
- Escherichia coli (strain UTI89 / UPEC): accA (Q1RG04), accD (Q1R996)
- Escherichia coli O127:H6 (strain E2348/69 / EPEC): accA (B7UJ86)
- Escherichia coli O139:H28 (strain E24377A / ETEC): accA (A7ZHS5), accD (A7ZPD1)
- Escherichia coli O157:H7: accA (P0ABD6), accD (P0A9Q6)
- Escherichia coli O157:H7 (strain EC4115 / EHEC): accA (B5Z0G4)
- Escherichia coli O17:K52:H18 (strain UMN026 / ExPEC): accA (B7N852)
- Escherichia coli O1:K1 / APEC: accA (A1A7M9), accD (A1ADG5)
- Escherichia coli O45:K1 (strain S88 / ExPEC): accA (B7MBG6)
- Escherichia coli O6:H1 (strain CFT073 / ATCC 700928 / UPEC): accA (Q8FL03), accD (Q8FFH5)
- Escherichia coli O6:K15:H31 (strain 536 / UPEC): accA (Q0TLE8), accD (Q0TFD0)
- Escherichia coli O7:K1 (strain IAI39 / ExPEC): accA (B7NIE7)
- Escherichia coli O8 (strain IAI1): accA (B7M1Y8)
- Escherichia coli O81 (strain ED1a): accA (B7MP45)
- Escherichia coli O9:H4 (strain HS): accA (A7ZWD1), accD (A8A2I5)
- Escherichia fergusonii (strain ATCC 35469 / DSM 13698 / CCUG 18766 / IAM 14443 / JCM 21226 / LMG 7866 / NBRC 102419 / NCTC 12128 / CDC 0568-73): accA (B7LW64)
- Eucalyptus globulus subsp. globulus (Tasmanian blue gum): accD (Q49KY9)
- Exiguobacterium artemiae (strain DSM 17290 / CCUG 55495 / CIP 109462 / JCM 13490 / 255-15) (Exiguobacterium sibiricum): accA (B1YKB2), accD (B1YKB3)
- Exiguobacterium sp. (strain ATCC BAA-1283 / AT1b): accD (C4L481)
- Fagopyrum esculentum subsp. ancestrale (Wild buckwheat): accD (B2XWL4)
- Flavobacteriaceae bacterium (strain 3519-10): accD (C6X3B5)
- Flavobacterium johnsoniae (strain ATCC 17061 / DSM 2064 / JCM 8514 / BCRC 14874 / CCUG 350202 / NBRC 14942 / NCIMB 11054 / UW101) (Cytophaga johnsonae): accA (A5FNY7), accD (A5FJY2)
- Flavobacterium psychrophilum (strain ATCC 49511 / DSM 21280 / CIP 103535 / JIP02/86): accA (A6GX95), accD (A6GWG2)
- Francisella philomiragia subsp. philomiragia (strain ATCC 25017 / CCUG 19701 / FSC 153 / O#319-036): accA (B0TXA0)
- Francisella tularensis subsp. holarctica (strain FTNF002-00 / FTA): accA (A7N9Y7)
- Francisella tularensis subsp. holarctica (strain LVS): accA (Q2A5B4)
- Francisella tularensis subsp. holarctica (strain OSU18): accA (Q0BNM6)
- Francisella tularensis subsp. mediasiatica (strain FSC147): accA (B2SEQ7)
- Francisella tularensis subsp. novicida (strain ATCC 15482 / CCUG 33449 / U112): accA (A0Q808)
- Francisella tularensis subsp. tularensis (strain FSC 198): accA (Q14GB2)
- Francisella tularensis subsp. tularensis (strain SCHU S4 / Schu 4): accA (Q5NEV9)
- Francisella tularensis subsp. tularensis (strain WY96-3418): accA (A4IXL3)
- Frankia alni (strain DSM 45986 / CECT 9034 / ACN14a): accD (Q0RKW5)
- Frankia casuarinae (strain DSM 45818 / CECT 9043 / HFP020203 / CcI3): accD (Q2J8V6)
- Fusobacterium nucleatum subsp. nucleatum (strain ATCC 25586 / DSM 15643 / BCRC 10681 / CIP 101130 / JCM 8532 / KCTC 2640 / LMG 13131 / VPI 4355): accA (Q8RG99), accD (Q8RGA0)
- Gemmatimonas aurantiaca (strain DSM 14586 / JCM 11422 / NBRC 100505 / T-27): accA (C1A6B8)
- Geobacillus kaustophilus (strain HTA426): accA (Q5KWB0), accD (Q5KWA9)
- Geobacillus sp. (strain WCH70): accA (C5D664), accD (C5D665)
- Geobacillus thermodenitrificans (strain NG80-2): accA (A4IRQ6), accD (A4IRQ7)
- Geobacter metallireducens (strain ATCC 53774 / DSM 7210 / GS-15): accA (Q39WC1)
- Geobacter sulfurreducens (strain ATCC 51573 / DSM 12127 / PCA): accA (Q74DB5)
- Gillisella ampelina (strain ATCC BAA-846 / DSM 112012 / S4) (Agrobacterium vitis): accD (B9JXV8)
- Glaesserella parasuis serovar 5 (strain SH0165) (Haemophilus parasuis): accA (B8F892)
- Gloeobacter violaceus (strain ATCC 29082 / PCC 7421): accA (Q7NCW2), accD (Q7NK73)
- Gluconacetobacter diazotrophicus (strain ATCC 49037 / DSM 5601 / CCUG 37298 / CIP 103539 / LMG 7603 / PAl5): accA (A9HL57), accD (A9HE81)
- Gluconobacter oxydans (strain 621H) (Gluconobacter suboxydans): accD (Q5FRN1)
- Glycine max (Soybean) (Glycine hispida): accD (P49158)
- Gossypium barbadense (Sea Island cotton) (Hibiscus barbadensis): accD (A0ZZ44)
- Gossypium hirsutum (Upland cotton) (Gossypium mexicanum): accD (Q2L915)
- Gracilaria tenuistipitata var. liui (Red alga): accA (Q6B8M3)
- Granulibacter bethesdensis (strain ATCC BAA-1260 / CGDNIH1): accD (Q0BQJ1)
- Guizotia abyssinica (Niger) (Ramtilla): accD (B2LMK2)
- Haemophilus ducreyi (strain 35000HP / ATCC 700724): accA (Q7VPL3), accD (Q7VLH8)
- Haemophilus influenzae (strain 86-028NP): accA (Q4QND7), accD (Q4QJY5)
- Haemophilus influenzae (strain ATCC 51907 / DSM 11121 / KW20 / Rd): accA (P43872), accD (P43778)
- Haemophilus influenzae (strain PittEE): accA (A5UA82), accD (A5UBS0)
- Haemophilus influenzae (strain PittGG): accD (A5UF50)
- Hahella chejuensis (strain KCTC 2396): accD (Q2SJC9)
- Halalkalibacterium halodurans (strain ATCC BAA-125 / DSM 18197 / FERM 7344 / JCM 9153 / C-125) (Bacillus halodurans): accA (Q9K842), accD (Q9K841)
- Halorhodospira halophila (strain DSM 244 / SL1) (Ectothiorhodospira halophila (strain DSM 244 / SL1)): accA (A1WWZ8), accD (A1WY04)
- Halothermothrix orenii (strain H 168 / OCM 544 / DSM 9562): accD (B8D1K3)
- Helianthus annuus (Common sunflower): accD (Q1KXV0)
- Helicobacter acinonychis (strain Sheeba): accA (Q17XQ8)
- Helicobacter hepaticus (strain ATCC 51449 / 3B1): accA (Q7VI82)
- Helicobacter pylori (strain ATCC 700392 / 26695) (Campylobacter pylori): accA (O25283)
- Helicobacter pylori (strain DSM 105292 / G27): accA (B5Z6S9)
- Helicobacter pylori (strain HPAG1): accA (Q1CTX0)
- Helicobacter pylori (strain J99 / ATCC 700824) (Campylobacter pylori J99): accA (Q9ZLS3)
- Helicobacter pylori (strain P12): accA (B6JLE0)
- Helicobacter pylori (strain Shi470): accA (B2UTS1)
- Helicosporidium sp. subsp. Simulium jonesii (Green alga): accD (Q2EEX4)
- Heliobacterium modesticaldum (strain ATCC 51547 / Ice1): accA (B0TI32), accD (B0TI33)
- Herpetosiphon aurantiacus (strain ATCC 23779 / DSM 785 / 114-95): accD (A9B536)
- Hirschia baltica (strain ATCC 49814 / DSM 5838 / IFAM 1418): accD (C6XMV9)
- Histophilus somni (strain 129Pt) (Haemophilus somnus): accA (Q0I3D3), accD (Q0I3I5)
- Histophilus somni (strain 2336) (Haemophilus somnus): accA (B0UUD1), accD (B0UU81)
- Hydrogenobaculum sp. (strain Y04AAS1): accD (B4U8Q5)
- Hydrogenovibrio crunogenus (strain DSM 25203 / XCL-2) (Thiomicrospira crunogena): accA (Q31G64), accD (Q31HH2)
- Hyphomonas neptunium (strain ATCC 15444): accD (Q0BWJ8)
- Idiomarina loihiensis (strain ATCC BAA-735 / DSM 15497 / L2-TR): accA (Q5QZP1), accD (Q5QUD9)
- Illicium oligandrum (Star anise): accD (A6MMV3)
- Ipomoea purpurea (Common morning glory) (Pharbitis purpurea): accD (A7Y3E9)
- Jannaschia sp. (strain CCS1): accA (Q28V72), accD (Q28WD5)
- Klebsiella pneumoniae subsp. pneumoniae (strain ATCC 700721 / MGH 78578): accA (A6T4Y7), accD (A6TC02)
- Klebsiella variicola (strain 342) (Klebsiella pneumoniae): accA (B5Y1I6)
- Lachnospira eligens (strain ATCC 27750 / DSM 3376 / VPI C15-48 / C15-B4) (Eubacterium eligens): accD1 (C4Z3C6), accD2 (C4Z630)
- Lacticaseibacillus casei (strain BL23) (Lactobacillus casei): accD (B3W9I9)
- Lacticaseibacillus paracasei (strain ATCC 334 / BCRC 17002 / CCUG 31169 / CIP 107868 / KCTC 3260 / NRRL B-441) (Lactobacillus paracasei): accD (Q036L2)
- Lactiplantibacillus plantarum (strain ATCC BAA-793 / NCIMB 8826 / WCFS1) (Lactobacillus plantarum): accD1 (Q88YZ2), accD2 (Q88WG0)
- Lactiplantibacillus plantarum (strain JDM1) (Lactobacillus plantarum): accD1 (C6VLJ0), accD2 (C6VQ34)
- Lactobacillus delbrueckii subsp. bulgaricus (strain ATCC 11842 / DSM 20081 / BCRC 10696 / JCM 1002 / NBRC 13953 / NCIMB 11778 / NCTC 12712 / WDCM 00102 / Lb 14): accD (Q1GAF3)
- Lactobacillus delbrueckii subsp. bulgaricus (strain ATCC BAA-365 / Lb-18): accD (Q04AU0)
- Lactobacillus helveticus (strain DPC 4571): accD (A8YXR2)
- Lactococcus lactis subsp. cremoris (strain MG1363): accD (A2RM23)
- Lactococcus lactis subsp. cremoris (strain SK11): accD (Q030J0)
- Lactococcus lactis subsp. lactis (strain IL1403) (Streptococcus lactis): accD (Q9CHF2)
- Lactuca sativa (Garden lettuce): accD (Q332W9)
- Laribacter hongkongensis (strain HLHK9): accA (C1D531)
- Latilactobacillus sakei subsp. sakei (strain 23K) (Lactobacillus sakei subsp. sakei): accD (Q38XF6)

This is EC 2.1.3.15, acetyl-CoA carboxytransferase.
Class: Transferases (EC 2.-.-.-) > Transferring one-carbon groups (EC 2.1.-.-) > Carboxy- and carbamoyltransferases (EC 2.1.3.-)
Comments:
- The enzyme catalyzes the transfer of a carboxyl group carried on a biotinylated biotin carboxyl carrier protein (BCCP) to acetyl-CoA, forming malonyl-CoA.
- In some organisms this activity is part of a multi-domain polypeptide that includes the carrier protein and EC 6.3.4.14 (see EC 6.4.1.2).
- Some enzymes can also carboxylate propanonyl-CoA and butanoyl-CoA (Cf. EC 6.4.1.3). (part 1 of 2)
